Coenzyme A biosynthesis in Acidovorax sp. (strain JS42)

Class: Cofactor biosynthesis

Sub-pathway: CoA from (R)-pantothenate
Step 1 of 5: Type III pantothenate kinase, gene coaX (Ajs_0534), UniProt A1W3F9, EC 2.7.1.33
  (R)-pantothenate + ATP = (R)-4'-phosphopantothenate + ADP + H(+) [RHEA:16373]
  Cofactors: NH4(+), K(+)
  Location: Cytoplasm
  Evidence for the pathway: by sequence model
Step 4 of 5: Phosphopantetheine adenylyltransferase, gene coaD (Ajs_3516), UniProt A1WBK4, EC 2.7.7.3
  (R)-4'-phosphopantetheine + ATP + H(+) = 3'-dephospho-CoA + diphosphate [RHEA:19801]
  Cofactors: Mg(2+)
  Location: Cytoplasm
  Evidence for the pathway: by sequence model
